NAD+ regulates T-cell differentiation through a novel MC-dependent signaling pathway
Mast cells regulate CD4+ T-cell differentiation in the absence of antigen presentation. Hector Rodriguez Cetina Biefer, et al. J Allergy Clin Immunol. 2018 Dec;142(6):1894-1908.e7. PMC6454881, FIG 6

NAD+ regulates T-cell differentiation through a novel MC-dependent signaling pathway. MC-mediated CD4+ T-cell differentiation after NAD+ administration does not require antigen presentation through major APCs and MHC class II.

Candidate Homo sapiens genes, from OCR of the figure and alias matching: GATA3, CD4, TG, AN, FOXP3
